iECs_1301: Unassigned
Organism: Escherichia coli O157:H7 str. Sakai
27 reactions and 34 genes.

1. Aconitate isomerase (spontaneous) (ACONIs), EC 5.3.3.7
   Trans-Aconitate <=> Cis-Aconitate  (cytosol)
   Genes: none (spontaneous)
   Rhea 17266, 17268; KEGG R02244; MetaNetX MNXR95382

2. Trans-aconitate methyltransferase (ACONMT), EC 2.1.1.144
   Trans-Aconitate + S-Adenosyl-L-methionine => E-3-carboxy-2-pentenedioate 6-methyl ester + S-Adenosyl-L-homocysteine  (cytosol)
   Genes: ECs2126
   Rhea 14971, 14970; KEGG R05763; MetaNetX MNXR95383

3. Apolipoprotein N-acyltransferase (phosphatidylethanolamine, periplasm) (ALPATE160pp)
   Applipoprotein + Phosphatidylethanolamine (dihexadecanoyl, n-C16:0) => 2-Acyl-sn-glycero-3-phosphoethanolamine (n-C16:0) + Lipoprotein  (periplasm)
   Genes: ECs0695 and ECs2384
   MetaNetX MNXR95782

4. Apolipoprotein N-acyltransferase (phosphatidylglycerol, periplasm) (ALPATG160pp)
   Applipoprotein + Phosphatidylglycerol (dihexadecanoyl, n-C16:0) => 2-Acyl-sn-glycero-3-phosphoglycerol (n-C16:0) + Lipoprotein  (periplasm)
   Genes: ECs0695 and ECs2384
   MetaNetX MNXR95784

5. Choline dehydrogenase (CHOLD), EC 1.1.1.1
   Choline + NAD+ => Betaine aldehyde + H+ + NADH  (cytosol)
   Genes: ECs0357
   Rhea 33054, 33052; KEGG R08557; MetaNetX MNXR96697

6. Betaine-aldehyde dehydrogenase (BETALDHx), EC 1.2.1.8
   Betaine aldehyde + H2O + NAD+ => Glycine betaine + 2 H+ + NADH  (cytosol)
   Genes: ECs0358
   Rhea 15305, 15306; KEGG R02565; MetaNetX MNXR96237

7. Betaine-aldehyde dehydrogenase (BETALDHy), EC 1.2.1.8
   Betaine aldehyde + H2O + NADP+ => Glycine betaine + 2 H+ + NADPH  (cytosol)
   Genes: ECs0358
   Rhea 30070, 30069; KEGG R02566; MetaNetX MNXR96238

8. Catalase (CAT), EC 1.11.1.21, 1.11.1.6
   2 Hydrogen peroxide => 2 H2O + O2  (cytosol)
   Genes: ECs2438 or ECs4871
   Rhea 20309, 20310; KEGG R00009; MetaNetX MNXR96455 Closed in the default model.

9. Carbamate kinase (CBMKr), EC 2.7.2.2
   ATP + CO2 + Ammonium <=> ADP + Carbamoyl phosphate + 2 H+  (cytosol)
   Genes: ECs0583 or ECs0372 or ECs3747
   Rhea 10154, 10152; KEGG R00150; MetaNetX MNXR96482

10. Cyanide sulfurtransferase (CYANST), EC 2.8.1.1
   Hydrogen cyanide + Thiosulfate => H+ + Sulfite + Thiocyanate  (cytosol)
   Genes: ECs4268
   Rhea 16883, 16884; KEGG R01931; MetaNetX MNXR138187

11. DsbA protein reoxidation reaction (aerobic) (DSBAO1)
   Periplasmic protein disulfide isomerase I (reduced) [periplasm] + Ubiquinone-8 [cytosol] => Periplasmic protein disulfide isomerase I (oxidized) [periplasm] + Ubiquinol-8 [cytosol]
   Genes: ECs4783 and ECs1680
   MetaNetX MNXR97791

12. DsbA protein reoxidation reaction (anaerobic) (DSBAO2)
   Periplasmic protein disulfide isomerase I (reduced) [periplasm] + Menaquinone 8 [cytosol] => Periplasmic protein disulfide isomerase I (oxidized) [periplasm] + Menaquinol 8 [cytosol]
   Genes: ECs4783 and ECs1680
   MetaNetX MNXR97792

13. DsbC:glutathione thiotransferase (DSBCGT)
   Protein disulfide isomerase II (oxidized) + 2 Reduced glutathione => Protein disulfide isomerase II (reduced) + Oxidized glutathione  (periplasm)
   Genes: ECs3765
   MetaNetX MNXR97793

14. DsbD reductase (DSBDR)
   Fused thiol:disulfide interchange protein (oxidized) + Reduced thioredoxin => Fused thiol:disulfide interchange protein (reduced) + Oxidized thioredoxin  (cytosol)
   Genes: (ECs5117 and ECs3448) or (ECs5117 and ECs4714)
   MetaNetX MNXR97794

15. DsbG:glutathione thiotransferase (DSBGGT)
   Periplasmic disulfide isomerase/thiol-disulphide oxidase (oxidized) + 2 Reduced glutathione => Periplasmic disulfide isomerase/thiol-disulphide oxidase (reduced) + Oxidized glutathione  (periplasm)
   Genes: ECs0643
   MetaNetX MNXR97795

16. Flavodoxin reductase (NADPH) (FLDR2)
   2 Flavodoxin semi oxidized + NADPH => 2 Flavodoxin reduced + H+ + NADP+  (cytosol)
   Genes: (ECs0715 and ECs4849) or (ECs3767 and ECs4849)
   MetaNetX MNXR99599

17. Glutaredoxin reductase (GRXR), EC 1.8.4.2
   Glutaredoxin (oxidized) + 2 Reduced glutathione => Glutaredoxin (reduced) + Oxidized glutathione  (cytosol)
   Genes: ECs1442 or ECs4488 or ECs2363 or ECs0929
   MetaNetX MNXR100431

18. HCO3 equilibration reaction (HCO3E), EC 4.2.1.1
   CO2 + H2O <=> H+ + Bicarbonate  (cytosol)
   Genes: ECs0130 or ECs0392
   Rhea 10749, 10748; KEGG R10092, R00132; MetaNetX MNXR100482

19. Glutathione peridoxase (GTHPi_copy1), EC 1.11.1.9
   2 Reduced glutathione + Hydrogen peroxide => Oxidized glutathione + 2 H2O  (cytosol)
   Genes: ECs2417
   Rhea 16833, 16836; KEGG R00274; MetaNetX MNXR100446

20. Oxamate transcarbamoylase (OXAMTC), EC 2.1.3.5
   Oxalureate + Phosphate => Carbamoyl phosphate + Oxamate  (cytosol)
   Rhea 22986, 22985; KEGG R02937; MetaNetX MNXR102236

21. Phosphonate hydrogenase (periplasm) (PPTHpp)
   H2O + Phosphonate => Hydrogen + Phosphate  (periplasm)
   Genes: ECs0433
   Rhea 29453, 29454; MetaNetX MNXR103149

22. Selenophosphate synthase (SELNPS), EC 2.7.9.3
   ATP + H2O + Selenide => AMP + Phosphate + Selenophosphate  (cytosol)
   Genes: ECs2470
   Rhea 18740, 18739; KEGG R03595; MetaNetX MNXR104322

23. Superoxide dismutase (SPODM), EC 1.15.1.1
   2 H+ + 2 Superoxide anion => Hydrogen peroxide + O2  (cytosol)
   Genes: ECs4834 or ECs2365
   Rhea 20696, 20699; KEGG R00275; MetaNetX MNXR104498 Closed in the default model.

24. Superoxide dismutase (SPODMpp), EC 1.15.1.1
   2 H+ + 2 Superoxide anion => Hydrogen peroxide + O2  (periplasm)
   Genes: ECs2355
   Rhea 20696, 20699; KEGG R00275; MetaNetX MNXR104498 Closed in the default model.

25. Hydrogen peroxide reductase (thioredoxin) (THIORDXi), EC 1.11.1.15, 1.11.1.16
   Hydrogen peroxide + Reduced thioredoxin => 2 H2O + Oxidized thioredoxin  (cytosol)
   Genes: (ECs3342 and ECs4714) or (ECs3342 and ECs3448) or ECs2417
   MetaNetX MNXR104815

26. Uricase (URIC), EC 1.7.3.3
   2 H2O + O2 + Urate => Allantoin + CO2 + Hydrogen peroxide  (cytosol)
   Rhea 30654, 30652; MetaNetX MNXR105159

27. Flavodoxin reductase (NADPH) (FLDR), EC 1.19.1.1
   Flavodoxin (oxidized) - obsolete + H+ + NADPH => Flavodoxin (reduced) - obsolete + NADP+  (cytosol)
   Genes: (ECs0715 and ECs4849) or (ECs3767 and ECs4849)
   KEGG R11485; MetaNetX MNXR99598